Organism: Homo sapiens

Regulation collected from pathway and interaction resources:
- LHX2 (LIM/homeobox protein Lhx2) induces transcription of [this gene product] [Pavlidis2021; PMID 17350283]

Intercellular roles and location: cell surface, extracellular, plasma membrane, plasma membrane transmembrane, receptor, transmembrane

Target: OR6A2
Identifier: O95222
Protein name: Olfactory receptor 6A2